Organism: Homo sapiens

Regulation collected from pathway and interaction resources:
AR (Androgen receptor) regulates transcription of [this gene product] [HTRIdb; PMID 20610535]

Intercellular roles and location: intracellular

Target: RTL9
Identifier: Q8NET4
Protein name: Retrotransposon Gag-like protein 9